Pathway: glycolysis
Organism: Mycobacterium ulcerans (strain Agy99)

Class: Carbohydrate degradation

Sub-pathway: D-glyceraldehyde 3-phosphate and glycerone phosphate from D-glucose
Step 2 of 4: Glucose-6-phosphate isomerase, gene pgi (MUL_4416), UniProt A0PVN7, EC 5.3.1.9
  alpha-D-glucose 6-phosphate = beta-D-fructose 6-phosphate [RHEA:11816]
  Location: Cytoplasm
  Evidence for the pathway: by sequence model

Sub-pathway: D-glyceraldehyde 3-phosphate from glycerone phosphate
Step 1 of 1: Triosephosphate isomerase, gene tpiA (MUL_1830), UniProt A0PPN4, EC 5.3.1.1
  D-glyceraldehyde 3-phosphate = dihydroxyacetone phosphate [RHEA:18585]
  Location: Cytoplasm
  Evidence for the pathway: by sequence model

Sub-pathway: pyruvate from D-glyceraldehyde 3-phosphate
Step 2 of 5: Phosphoglycerate kinase, gene pgk (MUL_1829), UniProt A0PPN3, EC 2.7.2.3
  (2R)-3-phosphoglycerate + ATP = (2R)-3-phospho-glyceroyl phosphate + ADP [RHEA:14801]
  Location: Cytoplasm
  Evidence for the pathway: by sequence model
Step 3 of 5: 2,3-bisphosphoglycerate-dependent phosphoglycerate mutase, gene gpmA (MUL_4558), UniProt A0PVZ3, EC 5.4.2.11
  (2R)-2-phosphoglycerate = (2R)-3-phosphoglycerate [RHEA:15901]
  Evidence for the pathway: by sequence model
Step 4 of 5: Enolase, gene eno (MUL_4631), UniProt A0PW55, EC 4.2.1.11
  (2R)-2-phosphoglycerate = phosphoenolpyruvate + H2O [RHEA:10164]
  Cofactors: Mg(2+)
  Location: Cytoplasm. Secreted. Cell surface
  Function: Catalyzes the reversible conversion of 2-phosphoglycerate (2-PG) into phosphoenolpyruvate (PEP). It is essential for the degradation of carbohydrates via glycolysis.
  Evidence for the pathway: by sequence model
